AMP biosynthesis via salvage pathway in Escherichia coli O1:K1 / APEC

Class: Purine metabolism

Sub-pathway: AMP from adenine
Step 1 of 1: Adenine phosphoribosyltransferase, gene apt (Ecok1_04310), UniProt A1A8D5, EC 2.4.2.7
  AMP + diphosphate = 5-phospho-alpha-D-ribose 1-diphosphate + adenine [RHEA:16609]
  Location: Cytoplasm
  Evidence for the pathway: by sequence model
